FHOD3 (Homo sapiens): relations recorded in Comparative Toxicogenomics Database
This database curates links between chemicals and genes. Its gene-to-gene pairs are inferred by rule, often only because both genes are linked to the same chemical, so the cited papers may not show a direct effect.

FHOD3 has its expression controlled by NOG [PMID 27188386]; TGFB1 [PMID 30165855].
FHOD3 has its state changed by ABCB1 [PMID 25728017, 28903495]; ALAD [PMID 16341691, 19515364, 20510440, 28903495, 30025905, 30081045]; ALDH2 [PMID 28212632, 28903495]; BACH1 [PMID 28903495, 36096218]; GCLM [PMID 25728017, 28903495]; GSTT1 [PMID 25728017, 28903495]; HECTD4 [PMID 28212632, 28903495]; MT2A [PMID 22005883, 28903495]; MYL2 [PMID 28212632, 28903495]; SLC11A2 [PMID 25483413, 28903495]; SLC4A7 [PMID 17687451, 28903495]; STIM1 [PMID 24953315, 28903495]; TRPC1 [PMID 24953315, 28903495]; VDR [PMID 19515364, 20692022, 23433214, 28903495].
FHOD3 is affected by 17beta-estradiol [PMID 30165855]; 2,3,7,8-tetrachlorodibenzodioxine [PMID 19465110, 20106945]; 4,4'-sulfonyldiphenol [PMID 31601247]; Aflatoxin B2 alpha [PMID 30157460]; CGP 52608 [PMID 28238834]; N(alpha)-methyl-L-tryptophan [PMID 31054353]; O-methyleugenol [PMID 32234424]; S-(1,2-dichlorovinyl)-L-cysteine [PMID 33725128, 35811015]; Selenium [PMID 19244175]; aflatoxin B1 [PMID 19770486, 22100608, 30157460, 32234424]; all-trans-retinoic acid [PMID 21934132]; aristolochic acid A [PMID 33212167]; benzo[a]pyrene [PMID 19770486, 20713471, 30157460, 32234424]; benzo[a]pyrene diol epoxide I [PMID 20382639]; benzo[e]pyrene [PMID 30157460]; bisphenol A [PMID 25181051, 26063408, 29275510, 31601247, 34947998]; calcitriol [PMID 16002434]; cisplatin [PMID 19561079, 27392435]; dimethylarsinous acid [PMID 23487506]; dorsomorphin [PMID 27188386]; doxorubicin [PMID 29803840]; fulvestrant [PMID 31601247]; lead(0) [PMID 28903495]; leflunomide [PMID 28988120]; mercury dibromide [PMID 26272509, 27188386].
FHOD3 is affected by methapyrilene [PMID 30157460]; methyl methanesulfonate [PMID 23649840]; methylmercury chloride [PMID 28001369]; nickel atom [PMID 24768652, 25583101]; p-chloromercuribenzoic acid [PMID 26272509, 27188386]; panobinostat [PMID 26272509, 27188386]; paracetamol [PMID 22230336]; phenylmercury acetate [PMID 26272509, 27188386]; potassium chromate [PMID 22714537]; progesterone [PMID 20864642]; propanal [PMID 26079696]; silicon dioxide [PMID 25351596]; tert-butyl hydroperoxide [PMID 15336504]; trichostatin A [PMID 24935251, 26272509, 27188386]; triclosan [PMID 30510588]; valproic acid [PMID 23179753, 24383497, 24935251, 26272509, 27188386, 28001369 and 1 more]; vorinostat [PMID 26272509, 27188386].
FHOD3 is in a complex with RORA.